Candidate Homo sapiens genes, from OCR of the figure and alias matching: ME3, PRODH, IDH2, IDH1, ME1

Caption: Proline generates GSH and NADPH to counter oxidative stress. Proline can shuttle between the mitochondria and cytosol to form the proline cycle, which transfers electrons from NADPH into the mitochondria and stimulate flux of the pentose phosphate pathway. Proline catabolism can stimulate NADPH formation by driving malic enzymes, folate cycle and reductive carboxylation through IDH1/2. Glutamate, cysteine and glycine forms the tripeptide GSH, which is used by antioxidant enzymes to scavenge reactive oxygen species (ROS) such as hydrogen peroxide (H2O2). Oxidized glutathione (GSSG) is then reduced back to GSH by NADPH-dependent glutathione reductase, thereby consuming NADPH. 3PG 3-phosphoglycerate, αKG alpha-ketoglutarate, Asp aspartate, IDH isocitrate dehydrogenase (isoforms 1,2), GSH glutathione, GSSG oxidized GSH, ME malic enzyme (isoforms 1,3), OAA oxaloacetate, P5C pyrroline-5-carboxylate, ROS reactive oxygen species
Paper: Proline metabolism and transport in retinal health and disease. Jianhai Du, et al. Amino Acids. 2021 Apr 19 :1-18. PMC8054134, F4
Pathway figure: Proline generates GSH and NADPH to counter oxidative stress
